Organism: Bacillus anthracis

Sub-pathway: L-kynurenine from L-tryptophan
Step 1 of 2: Tryptophan 2,3-dioxygenase, gene kynA (BA_2751), UniProt Q81PQ0, EC 1.13.11.11
  L-tryptophan + O2 = N-formyl-L-kynurenine [RHEA:24536]
  Cofactors: heme
  Function: Heme-dependent dioxygenase that catalyzes the oxidative cleavage of the L-tryptophan (L-Trp) pyrrole ring and converts L-tryptophan to N-formyl-L-kynurenine. Catalyzes the oxidative cleavage of the indole moiety.
  Evidence for the pathway: by sequence model
Step 2 of 2: Kynurenine formamidase, gene kynB (BA_2752), UniProt Q81PP9, EC 3.5.1.9
  N-formyl-L-kynurenine + H2O = L-kynurenine + formate + H(+) [RHEA:13009] PMID:24942958
  Cofactors: Zn(2+)
  Evidence for the pathway: by sequence model

Pathway: L-tryptophan degradation via kynurenine pathway (amino-acid degradation) in Bacillus anthracis.
